vatalanib
Homo sapiens, Comparative Toxicogenomics Database, MeSH C404768

Interactions in context:
- [vatalanib co-treated with NR1I3 protein alternative form] results in increased expression of CYP2B6 mRNA (PMID 31312845)
- vatalanib inhibits the reaction [ethyl (5-(diethylglycyl)-10,11-dihydro-5H-dibenzo(b,f)azepin-3-yl)carbamate results in decreased activity of NR1I3 protein] (PMID 31312845)
